OptFlux repository model iCM925: Pyrimidine metabolism /// beta-Alanine metabolism /// Pantothenate and CoA biosynthesis
Organism: an organism that the file does not name
1 reaction and 1 gene.

- 56dura + nadp ⇌ h + nadph + ura in the cytoplasm. Dihydrouracil dehydrogenase (NADP) (EC 1.3.1.2), encoded by Cbei_1943.